Organism: Homo sapiens
Source: CORUM
Cell line: HEK293 cells
Purification: two hybrid; coimmunoprecipitation; colocalization
Reference: PMID 18624398

Subunits (2):
- SQSTM1 (sequestosome 1): Sequestosome-1
- PIK3CA (phosphatidylinositol-4,5-bisphosphate 3-kinase catalytic subunit alpha): Phosphatidylinositol 4,5-bisphosphate 3-kinase catalytic subunit alpha isoform

Complex: PIK3CA-SQSTM1 complex
Evidence suggests that activation of autophagy in neoplastic cells potentiates antitumor immunity through cross-presentation of tumor-associated antigens to T cells and release of immune mediators. The SQSTM1 (sequestosome 1, p62) protein is degraded by activated autophagy, and might enhance immune response to tumor cells. Tumor SQSTM1 expression level might be inversely associated with T-cell densities in colorectal carcinoma tissue and with PIK3CA mutations (PMID: 28405513).
Functions: phosphatidylinositol 3-kinase catalytic subunit binding; phosphatidylinositol 3-kinase binding
Drugs: Copanlisib inhibits the catalytic activity of all four PI3Kisoforms (P110alpha, P110beta, P110delta, and P110gamma), with the highest selectivity for the PI3Kalpha and PI3Kdelta isoforms. These isoforms are commonly found in malignant B cells, namely chronic lymphocytic lymphoma (CLL) and diffuse large B cell lymphoma (DLBCL) (PMID: 33889376). Alpelisib (BYL719) is an orally bioavailable, small-molecule, alpha-specific PI3K inhibitor that selectively inhibits p110alpha approximately 50 times as strongly as other isoforms. The combination of alpelisib with fulvestrant had synergistic antitumor activity (PMID: 31091374).
